vrtn (ZFIN:ZDB-GENE-060929-700)
GO-CAM causal activity model. Organism: Danio rerio.

Annotated activities:
- vrtn has DNA-binding transcription repressor activity, RNA polymerase II-specific [direct assay: PMID 28928283]
- vrtn acts causally upstream of or within negative regulation of transcription by RNA polymerase II [direct assay: PMID 28928283]
Other statements:
- vrtn (located in chromatin) [direct assay: PMID 28928283]